Organism: Rattus norvegicus
Source: CORUM 5.0

Subunits:
Atp5f1a
Atp5f1b
Atp5f1c
Atp5f1d
Atp5f1e
Atp5mc1
Atp5mc2
Atp5mc3
Atp5me
Atp5pb
Atp5pd
Atp5pf
Atp5po
Mt-atp6
Mt-atp8
Slc25a3
Slc25a5

Complex: ATP synthasome